Pathway figure: Multimodality targeting of MM in the context of the BM microenvironment
Paper: Promising therapies in multiple myeloma. Giada Bianchi, et al. Blood. 2015 Jul 16;126(3):300-310. PMC4560339, Figure 1
Automatic matches of the figure's words to Homo sapiens gene names (unchecked): VEGFA, HGF, MYC, BRD4, SLAMF7, CD38, PDC, CXCL12, IGF1

Caption: Multimodality targeting of MM in the context of the BM microenvironment. In the center is the MMC (in light pink), with nuclear clumped chromatin and endoplasmic reticulum (ER). The surrounding 5 sections each represent a different modality of anti-MM therapy, with investigational agents outlined in red. In section A is the UPS, closely interacting with the aggresome pathway. Deubiquitinating enzymes USP7 and USP14/UCHL5 are symbolized by a scissors and the 19S ubiquitin (Ub) receptor RPN13 as a receptor associated with the proteasome cap. Section B contains the monoclonal antibodies mAbs) daratumumab (DARA) and SAR650984 (SAR), targeting CD38, as well as elotuzumab (ELO), targeting SLAMF-7, which mediate CDC, direct cytotoxicity from cross-linking, and ADCC. The antibody-drug conjugates (ADCs) indatuximab ravtansine (BT062) and J6M0-mcMMAF (J6M0) target CD138 and BCMA, respectively. Both toxins cause mitotic arrest and apoptosis after being released intracellularly upon internalization of the ADC–target complex and lysosomal lysis. Section C represents several strategies for modulation of cytotoxic immunity. In red is an anti-BCMA CAR-T cell; in orange is an MM-specific cytotoxic T cell activated via direct interaction with MM-DC vaccine or with autologous DC presenting peptides from the PVX-140 vaccine. Two different strategies to modulate epigenetic control of oncosuppressor and oncogene expression are outlined in section D. Nucleosomes are represented as spheres (histones) wrapped in a black thread (DNA). Open nucleosomes with acetylated (Ac) sites are green, whereas closed chromatin structure is pink. The BET bromodomain 4 protein (BRD4) is represented as a red trapezoid, binding to acetylated nucleosomes and inducing Myc transcription. Section E contains a representation of immune checkpoint blockade, with cytotoxic T and NK-T cells represented in green and blue, respectively. PD-1 and its ligand PD-L1 are represented as complementary transmembrane structures on effector cells and target cells (MMCs, myeloid-derived suppressor cells [MDSCs], and pDCs), respectively. Cytotoxic T-lymphocyte-associated protein 4 (CTLA4) and killer cell immunoglobulin-like receptor (KIR) are also pictured on effector cells. Outside the sections, TH-302 hypoxia–activated alkylating agent and NOX-A12 CXCL12 inhibitor are represented. In the 4 corners are key cellular and noncellular elements of the BM niche that contribute to MM pathogenesis: excess of osteoclasts (OC) compared to osteoblasts (OB; upper left corner); increased neoangiogenesis (upper right corner); tumor-tolerant immune system (lower right corner); and cancer-associated fibroblasts (CAF) responsible for the secretion of a pro-MM extracellular matrix (ECM), and MM-associated BM stromal cells (BMSC; lower left corner). Relevant cytokines in the BM milieu are represented as orange ovals. FcR, Fc receptor; HATs, histone acetylases; HGF, hepatocyte growth factor; MIP-1α, macrophage inflammatory protein 1α; PD-L1, programmed cell death ligand 1; RANKL, receptor activator of NF-κB ligand; RBC, red blood cell; TCR, T-cell receptor; TGFβ, transforming growth factor β; TH17, T helper 17 cells; TNFα, tumor necrosis factor α; Treg, regulatory T cell; VEGFA, vascular endothelial growth factor A.
